Enzyme: 2-epi-5-epi-valiolone dehydrogenase
EC 1.3.1.126
Class: Oxidoreductases > Acting on the CH-CH group of donors > With NAD+ or NADP+ as acceptor
Systematic name: 2-epi-5-epi-valiolone:NAD+ 2,3-oxidoreductase
Also called: gadusol synthase

[Reaction]
2-epi-5-epi-valiolone + NAD+ = demethylgadusol + NADH + H+

[Reactions in KEGG]
2-epi-5-epi-Valiolone + NAD+ <=> Demethylgadusol + NADH + H+ (R13233)

[Substrates]
2-epi-5-epi-valiolone; NAD+

[Products]
demethylgadusol; NADH; H+

[Comment]
The enzyme, present in egg-laying vertebrates, is involved in biosynthesis of the UV absorbing compound gadusol. It is a bifunctional enzyme that also catalyses EC 2.1.1.391, demethylgadusol O-methyltransferase.

[Orthologs]
2-epi-5-epi-valiolone dehydrogenase / demethylgadusol O-methyltransferase (K27180)

[History]
EC 1.3.1.126 created 2023

[References]
Osborn AR et al. De novo synthesis of a sunscreen compound in vertebrates. Elife 4:05919 (2015) PMID:25965179
